CRB2 (Homo sapiens): relations recorded in Comparative Toxicogenomics Database
Gene-to-gene relations here were derived automatically, often by joining two papers through a shared chemical. They need not mean that one gene acts on the other.

CRB2 has its expression controlled by FGF2 [PMID 37664457]; NOG [PMID 27188386].
CRB2 is affected by 17beta-estradiol [PMID 31646340]; 3,3',5,5'-tetrabromobisphenol A [PMID 33476716]; Aflatoxin B2 alpha [PMID 30157460]; CGP 52608 [PMID 28238834]; N-methyl-4-phenylpyridinium [PMID 24810058]; Resveratrol [PMID 23557933]; acrylamide [PMID 32763439]; aflatoxin B1 [PMID 27153756, 30157460]; arsenite(3-) [PMID 31646340]; atrazine [PMID 22378314]; benzo[a]pyrene [PMID 30157460]; bis(2-ethylhexyl) phthalate [PMID 31163220]; cadmium atom [PMID 31646340]; carbamazepine [PMID 25979313]; cisplatin [PMID 27392435]; dorsomorphin [PMID 27188386]; ethylparaben [PMID 37690743]; formaldehyde [PMID 28937961]; fulvestrant [PMID 31646340]; niclosamide [PMID 36318118]; sunitinib [PMID 31533062]; trichostatin A [PMID 24935251]; valproic acid [PMID 24383497, 26272509, 27188386, 29154799].
CRB2 is in a complex with RORA.